MYC: innate immunity interactions
Curated in InnateDB. Organism: Homo sapiens.

BRD4 interacts with MYC (physical association; MYC dna). chromatin immunoprecipitation assay, Merkel cell, carcinoma cell line, PMID 25941994
CIITA interacts with MYC (physical association; CIITA dna). chromatin immunoprecipitation assays, epithelial cell, cervical cancer cell line, PMID 16195385
CTNNB1 interacts with MYC (physical association; MYC dna). chromatin immunoprecipitation assays, epithelial cell, breast adenocarcinoma cell line, PMID 19652203; chromatin immunoprecipitation assays, epithelial cell of lung, large cell neuroendocrine carcinoma cell, PMID 18593917; chromatin immunoprecipitation assay, epithelial cell, colorectal cancer cell line, PMID 25659031
CTNNB1 interacts with MYC (physical association; MYC rna). chromatin immunoprecipitation assays, epithelial cell, breast adenocarcinoma cell line, PMID 19652203; chromatin immunoprecipitation assays, epithelial cell of lung, large cell neuroendocrine carcinoma cell, PMID 18593917; chromatin immunoprecipitation assay, epithelial cell, colorectal cancer cell line, PMID 25659031
CTNNB1 physically interacts with MYC (physical interaction). chromatin immunoprecipitation assays, epithelial cell, colorectal adenocarcinoma cell, PMID 16574648
CTNNB1 physically interacts with MYC (physical interaction). chromatin immunoprecipitation assays, epithelial cell, colorectal cancer cell line, PMID 16007074
Complex of 3 interactors (physical association). anti bait coimmunoprecipitation, plasmacytoid dendritic cell, PMID 27630164
Complex of 4 interactors (transcriptional regulation; MYC dna). chromatin immunoprecipitation assays, epithelial cell, breast adenocarcinoma cell line, PMID 17502350
ESR1 interacts with MYC (physical association; MYC dna). chromatin immunoprecipitation assays, epithelial cell, breast adenocarcinoma cell line, PMID 15808510; cross-linking study, PMID 15808510
MYC interacts with ABCB5 (physical association; MYC dna, ABCB5 dna). chromatin immunoprecipitation assay, colonic cancer cell line, PMID 25689483
MYC interacts with BAG1 (physical association). chromatin immunoprecipitation assay, epithelial cell, large cell lung cancer cell line, PMID 21986497
MYC interacts with BAG2 (physical association; BAG2 dna). chromatin immunoprecipitation assay, epithelial cell, embryonic kidney cell line, PMID 22146591
MYC interacts with CDR2 (physical association). two hybrid, PMID 10465786; affinity chromatography technology, PMID 20383333; affinity chromatography technology, PMID 10465786
MYC interacts with CTCF (physical association; MYC dna). unspecified method, PMID 8649389; unspecified method, PMID 11782357; unspecified method, PMID 12660164; chromatin immunoprecipitation assay, fibroblast, lung cell line, PMID 20877461
MYC interacts with CXCR4 (transcriptional regulation). electrophoretic mobility supershift assay, T cell, peripheral blood, PMID 10229837
MYC interacts with EHMT1 (physical association; MYC dna). chromatin immunoprecipitation assay, epithelial cell, osteosarcoma cell line, PMID 21131967
MYC interacts with EHMT2 (physical association). chromatin immunoprecipitation assay, epithelial cell, cervical cancer cell line, PMID 16287849
MYC interacts with GFI1 (physical association). chromatin immunoprecipitation assay, epithelial cell, cervical cancer cell line, PMID 16287849
MYC interacts with HDAC1 (physical association). chromatin immunoprecipitation assay, epithelial cell, cervical cancer cell line, PMID 16287849
MYC interacts with HDAC3 (physical association). affinity chromatography technology, PMID 18483244; affinity chromatography technology, PMID 22002311; anti bait coimmunoprecipitation, plasmacytoid dendritic cell, PMID 27630164
MYC interacts with IRF4 (physical association). chromatin immunoprecipitation assays, B cell, myeloma cell line, PMID 18568025
MYC interacts with IRF4 (transcriptional regulation). chromatin immunoprecipitation assays, B cell, myeloma cell line, PMID 18568025
MYC interacts with IRF7 (physical association; IRF7 dna). chromatin immunoprecipitation assay, plasmacytoid dendritic cell, PMID 27630164
MYC interacts with KLF5 (physical association). anti bait coimmunoprecipitation, keratinocyte, keratinocyte cell line, PMID 19419955
MYC interacts with NAA10 (physical association; MYC rna). chromatin immunoprecipitation assays, epithelial cell of lung, large cell neuroendocrine carcinoma cell, PMID 18593917
MYC interacts with NCOR2 (physical association). anti bait coimmunoprecipitation, plasmacytoid dendritic cell, PMID 27630164
MYC interacts with RELA (physical association; MYC dna). chromatin immunoprecipitation assay, epithelial cell, osteosarcoma cell line, PMID 21131967
MYC interacts with SOD2 (transcriptional regulation; MYC dna, SOD2 dna). chromatin immunoprecipitation assay, head and neck squamous cell carcinoma cell line, PMID 25578561
MYC interacts with TIAL1 (physical association; TIAL1 rna, MYC rna). coimmunoprecipitation, epithelial cell, cervical cancer cell line, PMID 17620417
MYC physically interacts with CHUK (physical interaction; MYC dna). chromatin immunoprecipitation assays, epithelial cell, breast adenocarcinoma cell line, PMID 15808510; cross-linking study, PMID 15808510
MYC physically interacts with CXCR4 (physical interaction). electrophoretic mobility shift assay, PMID 10229837
NCOA3 interacts with MYC (physical association; MYC dna). chromatin immunoprecipitation assays, epithelial cell, breast adenocarcinoma cell line, PMID 15808510; cross-linking study, PMID 15808510
Phosphorylation of MYC by MAPK1 (phosphorylation reaction; MAPK1 as enzyme, MYC as enzyme target). protein kinase assay, PMID 7957875
Phosphorylation of MYC by MAPK1 (phosphorylation; MAPK1 as enzyme, MYC as enzyme target). protein kinase assay, small cell lung cancer cell line, PMID 15210690
Phosphorylation of MYC by MAPK3 (phosphorylation; MAPK3 as enzyme, MYC as enzyme target). protein kinase assay, small cell lung cancer cell line, PMID 15210690
Phosphorylation of MYC by PAK2 (phosphorylation; PAK2 as enzyme, MYC as enzyme target). anti bait coimmunoprecipitation, PMID 14749374
SMAD4 interacts with MYC (physical association). chromatin immunoprecipitation assay, hepatocyte, hepatoma cell line, PMID 19139564
STAT3 interacts with MYC (physical association; MYC dna). unspecified method, PMID 11756159; chromatin immunoprecipitation assay, B cell, peripheral blood lymphocyte, PMID 25733697
TCF3 interacts with MYC (physical association; MYC dna). chromatin immunoprecipitation assay, epithelial cell, colorectal cancer cell line, PMID 25659031
TCF4 interacts with MYC (physical association; MYC dna). chromatin immunoprecipitation assay, epithelial cell, colorectal cancer cell line, PMID 25659031
TCF7L2 interacts with MYC (physical association). chromatin immunoprecipitation assays, epithelial cell, colorectal cancer cell line, PMID 16007074; cross-linking study, PMID 16007074
YY1 interacts with MYC (physical association). coimmunoprecipitation, epithelial cell, breast adenocarcinoma cell line, PMID 15805285; two hybrid, PMID 8266081
ZBTB17 interacts with MYC (physical association). two hybrid, PMID 9312026; affinity chromatography technology, PMID 9312026; affinity chromatography technology, PMID 17418410; affinity chromatography technology, PMID 16352593; affinity chromatography technology, PMID 19786833; affinity chromatography technology, PMID 18923429; affinity chromatography technology, PMID 20426839; anti bait coimmunoprecipitation, PMID 18923429